Organism: Coxiella burnetii (strain RSA 331 / Henzerling II)

Sub-pathway: sn-glycerol 3-phosphate from glycerol
Step 1 of 1: Glycerol kinase, gene glpK (COXBURSA331_A1011), UniProt A9NCY5, EC 2.7.1.30
  glycerol + ATP = sn-glycerol 3-phosphate + ADP + H(+) [RHEA:21644]
  Regulation: Inhibited by fructose 1,6-bisphosphate (FBP).
  Function: Key enzyme in the regulation of glycerol uptake and metabolism. Catalyzes the phosphorylation of glycerol to yield sn-glycerol 3-phosphate.
  Evidence for the pathway: by sequence model

Pathway: glycerol degradation via glycerol kinase pathway (polyol metabolism) in Coxiella burnetii (strain RSA 331 / Henzerling II).
